Level of organisation: Cellular
Cell type: eukaryotic cell
Component: process Wnt signaling pathway (GO:0016055), object Wnt signalosome (GO:1990909), action abnormal
Upstream events: Antagonism, Androgen receptor; Altered, Transcription of genes by the androgen receptor
Downstream events: Feminisation or incomplete development, Primary and accessory male sex organs

Name: Alteration, Wnt pathway
Key event 310, AOP-Wiki

Part of:
- Androgen receptor antagonism leading to adverse effects in the male foetus (mammals) (AOP 19, as key event)